glucosamine 6-phosphate
Homo sapiens, Comparative Toxicogenomics Database, MeSH C001293

Effects on cell and tissue processes:
- [sodium arsenite affects carbohydrate metabolic process] which results in decreased abundance of glucosamine 6-phosphate, in Hep G2 Cells (PMID 38734222)
- [Zoledronic Acid affects regulation of cellular metabolic process] which results in decreased abundance of glucosamine 6-phosphate, in Kidney Tubules, Proximal, Epithelial Cells, Cell Line (PMID 28871336)
